MNXR159684: Oxidation of gliclazide to methyl-hydroxy-gliclazide in hepatocytes

Reaction: N-[[(hexahydrocyclopenta[c]pyrrol-2(1H)-yl)amino]carbonyl]-4-(hydroxymethyl)-Benzenesulfonamide + NADP(+) + H2O = H(+) + gliclazide + O2 + NADPH
Mass and charge balanced.

The same reaction in each source database:
- BiGG MHGLZhr (Oxidation of gliclazide to methyl-hydroxy-gliclazide in hepatocytes): H2O H2O + Nicotinamide adenine dinucleotide phosphate + Methyl-hydroxy-gliclazide = H+ + Nicotinamide adenine dinucleotide phosphate - reduced + O2 O2 + Gliclazide
- VMH MHGLZhr: O2 + h + Nicotinamide adenine dinucleotide phosphate - reduced + Gliclazide => Water + Nicotinamide adenine dinucleotide phosphate + Methyl-hydroxy-gliclazide
